Molecular Targeted Approaches for Treatment of Pancreatic Cancer
Molecular Targeted Approaches for Treatment of Pancreatic Cancer. Z.Q. Huang, et al. Curr Pharm Des. ;17(21):2221-2238. PMC3422746, F1

Hedgehog ligand receptor (Ptc) is a transmembrane protein. (A) When there is no binding of Hh ligand to Ptc, Ptc represses the downstream protein Smo. Smo represses the downstream Gli family. (B)When Hh ligand binds to Ptc, Ptc activates Smo, which subsequently activates Gli family and induces transcription of Hh targeted genes.
